Complex: KCNA2-KCNA4 complex
Species: Homo sapiens
Database: CORUM
Functions: voltage-gated potassium channel activity; potassium ion transport; voltage-gated potassium channel complex; potassium ion transmembrane transport
Drugs: Fampridine (4-aminopyridine) blocks KCNA2-KCNA4 complex activity. (PMID:8495559) Fampridine (4-aminopyridine) interacts with KCNA4. (PMID:11901231)Fampridine (4-aminopyridine) inhibits activity of KCNA2 in human cells. (PMID:34516822)
Cell line: in vitro
Purification: direct interaction; expression level alteration
Reference: PMID 8495559

Subunits (2):
- KCNA4 (potassium voltage-gated channel subfamily A member 4): Potassium voltage-gated channel subfamily A member 4; 2 copies
- KCNA2 (potassium voltage-gated channel subfamily A member 2): Potassium voltage-gated channel subfamily A member 2; 2 copies
